One subsystem of Imam2011_RhodobacterSphaeroides_MetabolicNetwork (BioModels MODEL1106220000), a genome-scale metabolic model of Cereibacter sphaeroides: 23 reactions and 17 genes.

reaction | equation | compartment | EC | gene rule | PMID
RXN0676 | (2S)-2-Isopropyl-3-oxosuccinate + H -> 4-Methyl-2-oxopentanoate + CO2 | cytosol | - | none (spontaneous) | -
RXN0677 | 2-Oxobutanoate + Orthophosphate + 0.5 Oxygen + H -> Propanoylphosphate + CO2 + H2O | cytosol | - | ? | -
acetate kinase | ATP + Propanoate <-> ADP + Propanoylphosphate | cytosol | - | RSP_1254 | -
phosphotransacetylase | Propanoyl-CoA + Orthophosphate <-> CoA + Propanoylphosphate | cytosol | - | RSP_4009 or RSP_1255 | -
acyl-CoA sythetase | ATP + Propanoate + CoA -> AMP + Diphosphate + Propanoyl-CoA | cytosol | - | RSP_1592 or RSP_0579 | -
propionyl-CoA carboxylase | ATP + Propanoyl-CoA + HCO3- -> ADP + Orthophosphate + (2S)-Methylmalonyl-CoA + H | cytosol | - | RSP_2191 and RSP_2189 | -
methylmalonyl-CoA epimerase/ethylmalonyl-CoA epimerase | (R)-Methylmalonyl-CoA <-> (2S)-Methylmalonyl-CoA | cytosol | - | RSP_0812 | -
methylmalonyl-CoA carboxy-lyase | L-erythro-3-Methylmalyl-CoA <-> Propanoyl-CoA + Glyoxylate | cytosol | - | RSP_1771 | -
methylmalonyl-CoA carboxy-lyase | Malyl-CoA <-> Acetyl-CoA + Glyoxylate | cytosol | - | RSP_1771 | -
isopropylmalate/homocitrate synthase | Pyruvate + Acetyl-CoA <-> Citramalyl-CoA | cytosol | - | RSP_2330 | -
RXN0694 | Citramalyl-CoA -> L-erythro-3-Methylmalyl-CoA | cytosol | - | ? | -
mesaconyl-CoA hydratase | Mesaconyl-CoA + H2O <-> L-erythro-3-Methylmalyl-CoA | cytosol | - | RSP_0973 | -
RXN0680 | (R)-3-Hydroxybutanoyl-CoA -> Crotonoyl-CoA + H2O | cytosol | - | none (spontaneous) | -
crotonyl-CoA carboxylase/reductase | Crotonoyl-CoA + NADPH + CO2 <-> (2S)-Ethylmalonyl-CoA + NADP | cytosol | - | RSP_0960 | -
methylmalonyl-CoA epimerase/ethylmalonyl-CoA epimerase | (2S)-Ethylmalonyl-CoA <-> (2R)-Ethylmalonyl-CoA | cytosol | - | RSP_0812 | -
methylmalonyl-CoA mutase/ethylmalonyl-CoA mutase | (2R)-Ethylmalonyl-CoA <-> (2S)-methylsuccinyl-coA | cytosol | - | RSP_0961 | -
Methylsuccinyl-CoA dehydrogenase | (2S)-methylsuccinyl-coA + NAD <-> Mesaconyl-CoA + NADH + H | cytosol | - | ? | -
crotonyl-CoA carboxylase/reductase | Crotonoyl-CoA + NADPH + H <-> Butanoyl-CoA + NADP | cytosol | - | RSP_0960 | -
methylmalonyl-CoA mutase/ethylmalonyl-CoA mutase | (R)-Methylmalonyl-CoA <-> Succinyl-CoA | cytosol | - | RSP_0961 or RSP_2192 | -
Malyl-CoA thioesterase | Malyl-CoA + H2O -> (S)-Malate + CoA + H | cytosol | - | RSP_0970 | -
methylmalonate-semialdehyde dehydrogenase | (S)-Methylmalonatesemialdehyde + CoA + NAD -> Propanoyl-CoA + CO2 + NADH | cytosol | - | RSP_2962 | -
methylmalonate-semialdehyde dehydrogenase | 3-Oxopropanoate + CoA + NAD -> Acetyl-CoA + CO2 + NADH | cytosol | - | RSP_2962 | -
crotonyl-CoA carboxylase/reductase | Propenoyl-CoA + NADPH + CO2 -> (2S)-Methylmalonyl-CoA + NADP | cytosol | - | RSP_0960 | -

Subsystem: Propanoate metabolism